EC 3.5.1.5: urease (BRENDA) (part 5 of 10)
Reaction: Urea + H2O = CO2 + 2 NH3
Ki in Sporosarcina pasteurii: 0.34 mM for (aminomethyl)methylphosphinic acid (pH 7.0, 37°C) [Berlicki 2012]; inhibitionkinetics analysis [Lodhi 2014]; 0.0133 mM for 4-hydroxy-3-[(4-hydroxy-2-oxo-4a,8a-dihydro-2H-chromen-3-yl)methyl]-2H-chromen-2-one (pH 6.8, 30°C) [Lodhi 2014]; 0.0155 mM for 4-hydroxy-3-[(4-hydroxy-2-oxo-4a,8a-dihydro-2H-chromen-3-yl)(3-methoxyphenyl)methyl]-2H-chromen-2-one (pH 6.8, 30°C) [Lodhi 2014]; 0.019 mM for 4-hydroxy-3-[(2E)-1-(4-hydroxy-2-oxo-4a,8a-dihydro-2H-chromen-3-yl)-3-phenylprop-2-en-1-yl]-2H-chromen-2-one (pH 6.8, 30°C) [Lodhi 2014]; 0.0275 mM for 4-hydroxy-3-[1-(4-hydroxy-2-oxo-4a,8a-dihydro-2H-chromen-3-yl)pentyl]-2H-chromen-2-one (pH 6.8, 30°C) [Lodhi 2014]; 0.0483 mM for 4-hydroxy-3-[(2E)-1-(4-hydroxy-2-oxo-4a,8a-dihydro-2H-chromen-3-yl)but-2-en-1-yl]-2H-chromen-2-one (pH 6.8, 30°C) [Lodhi 2014]; 0.0513 mM for 4-hydroxy-3-[(4-hydroxy-2-oxo-4a,8a-dihydro-2H-chromen-3-yl)(pyridin-4-yl)methyl]-2H-chromen-2-one (pH 6.8, 30°C) [Lodhi 2014]; 0.053 mM for 4-hydroxy-3-[1-(4-hydroxy-2-oxo-4a,8a-dihydro-2H-chromen-3-yl)ethyl]-2H-chromen-2-one (pH 6.8, 30°C) [Lodhi 2014]; 0.0595 mM for 4-hydroxy-3-[(4-hydroxy-2-oxo-4a,8a-dihydro-2H-chromen-3-yl)(1H-indol-3-yl)methyl]-2H-chromen-2-one (pH 6.8, 30°C) [Lodhi 2014]; 0.0636 mM for 4-hydroxy-3-[(4-hydroxy-2-oxo-4a,8a-dihydro-2H-chromen-3-yl)(1H-indol-3-yl)methyl]-2H-chromen-2-one (pH 6.8, 30°C) [Lodhi 2014]; 0.0681 mM for 4-hydroxy-3-[(4-hydroxy-2-oxo-4a,8a-dihydro-2H-chromen-3-yl)(1H-pyrrol-3-yl)methyl]-2H-chromen-2-one (pH 6.8, 30°C) [Lodhi 2014]; 0.19 mM for sulfite (pH 7.0, 25°C) [Mazzei 2016]
IC50 in Sporosarcina pasteurii: 0.01506 mM for Thiourea [Ayaz 2006]; 0.01506 mM for 7'-hydroxy-2,2'-dioxo-2H,2'H-6,8'-bichromen-7-yl alpha-L-mannopyranoside [Ayaz 2006]; 0.02205 mM for 7-hydroxy-2,2'-dioxo-2H,2'H-6,8'-bichromen-7'-yl alpha-L-mannopyranoside [Ayaz 2006]; 0.02417 mM for 7'-hydroxy-2,2'-dioxo-3'-[(2-oxo-2H-chromen-7-yl)oxy]-2H,2'H-8,8'-bichromen-7-yl alpha-D-glucopyranoside [Ayaz 2006]; 0.02901 mM for 8-hydroxy-3-[(6-hydroxy-2-oxo-2H-chromen-7-yl)oxy]-2-oxo-2H-chromen-7-yl beta-D-glucopyranoside [Ayaz 2006]; 0.03762 mM for 7'-methoxy-2,2'-dioxo-3'-[(2-oxo-2H-chromen-7-yl)oxy]-2H,2'H-8,8'-bichromen-7-yl alpha-D-glucopyranoside [Ayaz 2006]; 0.05527 mM for 7-[(7-methoxy-2-oxo-2H-chromen-3-yl)oxy]-2-oxo-2H-chromen-6-yl alpha-D-glucopyranoside [Ayaz 2006]; 0.0018 mM for N-(N'-benzyloxycarbonylglycyl)aminomethyl(P-methyl)phosphinothioic acid [Vassiliou 2008]; 0.06 mM for methyl[(methylamino)methyl]phosphinic acid [Vassiliou 2008]; 0.06 mM for N-glycyl-aminomethyl(P-methyl)phosphinic acid [Vassiliou 2008]; 0.08 mM for O-benzyl-N-[[hydroxy(methyl)phosphoryl]methyl]-L-serinamide [Vassiliou 2008]; 0.112 mM for ([[(benzyloxy)carbonyl]amino]methyl)methylphosphinothioic O-acid [Vassiliou 2008]; 0.123 mM for N-benzyloxycarbonylaminomethyl(P-methyl)phosphinic acid [Vassiliou 2008]; 0.15 mM for N-[[hydroxy(methyl)phosphoryl]methyl]-L-serinamide [Vassiliou 2008]; 0.45 mM for N2-[(benzyloxy)carbonyl]-N-[[hydroxy(methyl)phosphoryl]methyl]glycinamide [Vassiliou 2008]; 0.485 mM for N-[[hydroxy(methyl)phosphoryl]methyl]-L-valinamide [Vassiliou 2008]; 0.6 mM for N-[[hydroxy(methyl)phosphoryl]methyl]-L-phenylalaninamide [Vassiliou 2008]; 1.1 mM for aminomethyl(P-methyl)phosphinic acid [Vassiliou 2008]; 0.00077 mM for methyl 2-[bis(chlorocarbonyl)amino]-4,5,6,7-tetrahydro-1-benzothiophene-3-carboxylate (pH 8.2, 30°C) [Khan 2010a]; 0.00083 mM for methyl 2-amino-4-methylthiophene-3-carboxylate (pH 8.2, 30°C) [Khan 2010a]; 0.00213 mM for methyl 2-amino-5,6-dihydro-4H-cyclopenta[b]thiophene-3-carboxylate (pH 8.2, 30°C) [Khan 2010a]; 0.00534 mM for methyl 2-amino-4,5,6,7-tetrahydro-1-benzothiophene-3-carboxylate (pH 8.2, 30°C) [Khan 2010a]; 0.00635 mM for methyl 2-[[(chloromethoxy)carbonyl]amino]-4,5,6,7-tetrahydro-1-benzothiophene-3-carboxylate (pH 8.2, 30°C) [Khan 2010a]; 0.01107 mM for methyl 2-amino-5,6,7,8-tetrahydro-4H-cyclohepta[b]thiophene-3-carboxylate (pH 8.2, 30°C) [Khan 2010a]; 0.01321 mM for methyl 2-[[(dichloromethoxy)carbonyl]amino]-4,5,6,7-tetrahydro-1-benzothiophene-3-carboxylate (pH 8.2, 30°C) [Khan 2010a]
IC50 in Sporosarcina pasteurii: 0.01369 mM for methyl 2-[[(methylsulfanyl)carbonothioyl]amino]-4,5,6,7-tetrahydro-1-benzothiophene-3-carboxylate (pH 8.2, 30°C) [Khan 2010a]; 0.02221 mM for Acetohydroxamic acid (pH 8.2, 30°C) [Khan 2010a]; 0.02495 mM for methyl 2-[(methoxycarbonyl)amino]-4,5,6,7-tetrahydro-1-benzothiophene-3-carboxylate (pH 8.2, 30°C) [Khan 2010a]; 0.0271 mM for methyl 2-[[(chloromethoxy)carbonyl]amino]-5,6,7,8-tetrahydro-4H-cyclohepta[b]thiophene-3-carboxylate (pH 8.2, 30°C) [Khan 2010a]; 0.02801 mM for methyl 2-amino-4,5,6,7,8,9-hexahydrocycloocta[b]thiophene-3-carboxylate (pH 8.2, 30°C) [Khan 2010a]; 0.0038 mM for [(dimethylamino)methyl]methylphosphinic acid (pH 7.0, 37°C) [Berlicki 2012]; 0.049 mM for [(dimethylamino)methyl]phosphonic acid (pH 7.0, 37°C) [Berlicki 2012]; 0.06 mM for methyl[(methylamino)methyl]phosphinic acid (pH 7.0, 37°C) [Berlicki 2012]; 0.228 mM for [(methylamino)methyl]phosphonic acid (pH 7.0, 37°C) [Berlicki 2012]; 0.256 mM for [(benzylamino)methyl]methylphosphinic acid (pH 7.0, 37°C) [Berlicki 2012]; 0.258 mM for [(acetylamino)methyl]methylphosphinic acid (pH 7.0, 37°C) [Berlicki 2012]; 0.3 mM for [[benzyl(methyl)amino]methyl]phosphonic acid (pH 7.0, 37°C) [Berlicki 2012]; 0.463 mM for [(acetylamino)methyl]phosphonic acid (pH 7.0, 37°C) [Berlicki 2012]; 0.7 mM for (aminomethyl)phosphonic acid (pH 7.0, 37°C) [Berlicki 2012]; 1.1 mM for (aminomethyl)methylphosphinic acid (pH 7.0, 37°C) [Berlicki 2012]; 0.00161 mM for 5-(3,4-dihydroxybenzylidene)-2-thioxodihydro-4,6(1H,5H)-pyrimidinedione (pH not specified in the publication, 30°C) [Khan 2014a]; 0.0067 mM for 5-(4-[[4,6-dioxo-2-thioxotetrahydro-5(2H)pyrimidinylidene]methyl]-benzylidene)-2-thioxodihydro-4,6(1H,5H)-pyrimidinedione (pH not specified in the publication, 30°C) [Khan 2014a]; 0.0106 mM for 5-(3,5-dibromo-4-hydroxybenzylidene)-2-thioxodihydro-4,6(1H,5H)-pyrimidinedione (pH not specified in the publication, 30°C) [Khan 2014a]; 0.0143 mM for 5-(3,4-dimethoxybenzylidene)-2-thioxodihydro-4,6(1H,5H)-pyrimidinedione (pH not specified in the publication, 30°C) [Khan 2014a]; 0.016 mM for 5-(4-pyridinylmethylene)-2-thioxodihydro-4,6(1H,5H)-pyrimidinedione (pH not specified in the publication, 30°C) [Khan 2014a]; 0.016 mM for 5-[(6-methyl-2-pyridinyl)methylene]-2-thioxodihydro-4,6(1H,5H)-pyrimidinedione (pH not specified in the publication, 30°C) [Khan 2014a]; 0.0181 mM for 5-[4-(methylsulfanyl)benzylidene]-2-thioxodihydro-4,6(1H,5H) pyrimidinedione (pH not specified in the publication, 30°C) [Khan 2014a]
IC50 in Sporosarcina pasteurii: 0.0182 mM for 5-[(5-methyl-2-furyl)methylene]-2-thioxodihydro-4,6(1H,5H)pyrimidinedione (pH not specified in the publication, 30°C) [Khan 2014a]; 0.0192 mM for 5-(2-hydroxy-3-methoxybenzylidene)-2-thioxodihydro-4,6(1H,5H)-pyrimidinedione (pH not specified in the publication, 30°C) [Khan 2014a]; 0.021 mM for Thiourea (pH not specified in the publication, 30°C) [Khan 2014a]; 0.0214 mM for 5-[(2-hydroxy-1-naphthyl)methylene]-2-thioxodihydro-4,6(1H,5H)-pyrimidinedione (pH not specified in the publication, 30°C) [Khan 2014a]; 0.0215 mM for 5-(2-thienylmethylene)-2-thioxodihydro-4,6(1H,5H)-pyrimidinedione (pH not specified in the publication, 30°C) [Khan 2014a]; 0.0228 mM for 5-(3-hydroxy-4-methoxybenzylidene)-2-thioxodihydro-4,6(1H,5H)-pyrimidinedione (pH not specified in the publication, 30°C) [Khan 2014a]; 0.0252 mM for 2-thioxo-5-(2,3,4-trihydroxybenzylidene)dihydro-4,6(1H,5H)-pyrimidinedione (pH not specified in the publication, 30°C) [Khan 2014a]; 0.0294 mM for 5-(4-ethoxybenzylidene)-2-thioxodihydro-4,6(1H,5H)-pyrimidinedione (pH not specified in the publication, 30°C) [Khan 2014a]; 0.0321 mM for 5-(2,4-dihydroxybenzylidene)-2-thioxodihydro-4,6(1H,5H)-pyrimidinedione (pH not specified in the publication, 30°C) [Khan 2014a]; 0.0323 mM for 5-(2-aminobenzylidene)-2-thioxodihydro-4,6(1H,5H)-pyrimidinedione (pH not specified in the publication, 30°C) [Khan 2014a]; 0.0327 mM for 5-(2-hydroxy-5-methoxybenzylidene)-2-thioxodihydro-4,6(1H,5H)-pyrimidinedione (pH not specified in the publication, 30°C) [Khan 2014a]; 0.0421 mM for 5-(2-methylbenzylidene)-2-thioxodihydro-4,6(1H,5H)-pyrimidinedione (pH not specified in the publication, 30°C) [Khan 2014a]; 0.0425 mM for 5-(4-hydroxy-3-iodo-5-methoxybenzylidene)-2-thioxodihydro-4,6(1H,5H) pyrimidinedione (pH not specified in the publication, 30°C) [Khan 2014a]; 0.0433 mM for 5-(4-bromo-2,5-dimethoxybenzylidene)-2-thioxodihydro-4,6(1H,5H)-pyrimidinedione (pH not specified in the publication, 30°C) [Khan 2014a]; 0.0465 mM for 5-(4-hydroxy-3,5-dimethoxybenzylidene)-2-thioxodihydro-4,6(1H,5H)-pyrimidinedione (pH not specified in the publication, 30°C) [Khan 2014a]; 0.0473 mM for 5-(2-bromo-4,5-dimethoxybenzylidene)-2-thioxodihydro-4,6(1H,5H)-pyrimidinedione (pH not specified in the publication, 30°C) [Khan 2014a]; 0.0503 mM for 5-(3,5-dichloro-2-hydroxybenzylidene)-2-thioxodihydro-4,6(1H,5H)-pyrimidinedione (pH not specified in the publication, 30°C) [Khan 2014a]; 0.0585 mM for 5-[4(dimethylamino) benzylidene]-2-thioxodihydro-4,6(1H,5H)-pyrimidinedione (pH not specified in the publication, 30°C) [Khan 2014a]
IC50 in Sporosarcina pasteurii: 0.0628 mM for 5-[(6-bromo-4-chloro-2-oxo-2H-chromen-3-yl)methylene]-2-thioxodihydro 4,6(1H,5H)-pyrimidinedione (pH not specified in the publication, 30°C) [Khan 2014a]; 0.1372 mM for 5-(1,4-dihydro-9-anthracenylmethylene)-2-thioxodihydro-4,6(1H,5H)-pyrimidinedione (pH not specified in the publication, 30°C) [Khan 2014a]; 0.1708 mM for 5-(1H-indol-3-ylmethylene)-2-thioxodihydro-4,6(1H,5H)-pyrimidinedione (pH not specified in the publication, 30°C) [Khan 2014a]; 0.01011 mM for N-(3-methoxyphenyl)-N'-(3-nitrophenyl)thiourea (30°C, pH 6.8) [Bano 2018]; 0.01051 mM for N-(2,5-dimethylphenyl)-N'-(3-methoxyphenyl)thiourea (30°C, pH 6.8) [Bano 2018]; 0.01119 mM for N-(2,4-difluorophenyl)-N'-(4-iodophenyl)thiourea (30°C, pH 6.8) [Bano 2018]; 0.01123 mM for N-(4-iodophenyl)-N'-[3-(trifluoromethyl)phenyl]thiourea (30°C, pH 6.8) [Bano 2018]; 0.01219 mM for N-(3-chlorophenyl)-N'-(3-nitrophenyl)thiourea (30°C, pH 6.8) [Bano 2018]; 0.01278 mM for N-(2-chloro-4,6-dimethoxyphenyl)-N'-(3-chlorophenyl)thiourea (30°C, pH 6.8) [Bano 2018]; 0.0133 mM for N-(2,4-difluorophenyl)-N'-(3,5-dimethylphenyl)thiourea (30°C, pH 6.8) [Bano 2018]; 0.01331 mM for N-(2-chloro-4,6-dimethoxyphenyl)-N'-[3-(trifluoromethyl)phenyl]thiourea (30°C, pH 6.8) [Bano 2018]; 0.01334 mM for N-(3-chlorophenyl)-N'-[2-methoxy-5-(trifluoromethyl)phenyl]thiourea (30°C, pH 6.8) [Bano 2018]; 0.01423 mM for N-(2,4-dichlorophenyl)-N'-(3,5-dimethylphenyl)thiourea (30°C, pH 6.8) [Bano 2018]; 0.01513 mM for N-[3-(methylsulfanyl)phenyl]-N'-[2-(trifluoromethyl)phenyl]thiourea (30°C, pH 6.8) [Bano 2018]; 0.01541 mM for N-(4-bromophenyl)-N'-(3-fluorophenyl)thiourea (30°C, pH 6.8) [Bano 2018]; 0.01543 mM for N-(2,4-dichlorophenyl)-N'-(4-ethylphenyl)thiourea (30°C, pH 6.8) [Bano 2018]; 0.017 mM for N-(2,4-dichlorophenyl)-N'-(3,4-dimethylphenyl)thiourea (30°C, pH 6.8) [Bano 2018]; 0.01711 mM for N-(5-chloro-2,4-dimethoxyphenyl)-N'-(3-methoxyphenyl)thiourea (30°C, pH 6.8) [Bano 2018]; 0.01712 mM for N-(4-bromophenyl)-N'-(3-chlorophenyl)thiourea (30°C, pH 6.8) [Bano 2018]; 0.01729 mM for N-(4-bromophenyl)-N'-(2,4-difluorophenyl)thiourea (30°C, pH 6.8) [Bano 2018]; 0.01732 mM for N-(3,5-dimethylphenyl)-N'-(3-methoxyphenyl)thiourea (30°C, pH 6.8) [Bano 2018]; 0.01819 mM for N-(2,4-difluorophenyl)-N'-(3,4-dimethylphenyl)thiourea (30°C, pH 6.8) [Bano 2018]; 0.01844 mM for N-(2-iodophenyl)-N'-(3-methoxyphenyl)thiourea (30°C, pH 6.8) [Bano 2018]; 0.01916 mM for N-(5-chloro-2-methylphenyl)-N'-(3,4-dichlorophenyl)thiourea (30°C, pH 6.8) [Bano 2018]
IC50 in Sporosarcina pasteurii: 0.01922 mM for N-(2-bromophenyl)-N'-[3-(methylsulfanyl)phenyl]thiourea (30°C, pH 6.8) [Bano 2018]; 0.01925 mM for N-(2,4-difluorophenyl)-N'-(2-iodophenyl)thiourea (30°C, pH 6.8) [Bano 2018]; 0.01928 mM for N-(3,4-dimethylphenyl)-N'-[2-hydroperoxy-5-(trifluoromethyl)phenyl]thiourea (30°C, pH 6.8) [Bano 2018]; 0.01948 mM for N-(3,4-dimethylphenyl)-N'-[3-(trifluoromethyl)phenyl]thiourea (30°C, pH 6.8) [Bano 2018]; 0.02223 mM for N-(2-bromophenyl)-N'-[2-hydroperoxy-5-(trifluoromethyl)phenyl]thiourea (30°C, pH 6.8) [Bano 2018]; 0.02301 mM for N-(2-bromophenyl)-N'-(4-ethylphenyl)thiourea (30°C, pH 6.8) [Bano 2018]; 0.027 mM for Acetohydroxamic acid (30°C, pH 6.8) [Bano 2018]; 0.0351 mM for N-(5-chloro-2,4-dimethoxyphenyl)-N'-[2-(trifluoromethyl)phenyl]thiourea (30°C, pH 6.8) [Bano 2018]; 0.03922 mM for N-(2,5-dimethylphenyl)-N'-[3-(trifluoromethyl)phenyl]thiourea (30°C, pH 6.8) [Bano 2018]; 0.0397 mM for N-(2-bromophenyl)-N'-(5-chloro-2,4-dimethoxyphenyl)thiourea (30°C, pH 6.8) [Bano 2018]; 0.05121 mM for N-(4-bromophenyl)-N'-(3-methoxyphenyl)thiourea (30°C, pH 6.8) [Bano 2018]; 0.06033 mM for N-(4-iodophenyl)-N'-(3-methoxyphenyl)thiourea (30°C, pH 6.8) [Bano 2018]; 0.06186 mM for N-(4-ethylphenyl)-N'-[3-(trifluoromethyl)phenyl]thiourea (30°C, pH 6.8) [Bano 2018]; 0.06712 mM for N-(3,4-dimethylphenyl)-N'-[2-(trifluoromethyl)phenyl]thiourea (30°C, pH 6.8) [Bano 2018]; 0.06742 mM for N-(4-fluoro-3-nitrophenyl)-N'-(3-methoxyphenyl)thiourea (30°C, pH 6.8) [Bano 2018]; 0.0698 mM for N-(4-chlorophenyl)-N'-[2-(trifluoromethyl)phenyl]thiourea (30°C, pH 6.8) [Bano 2018]; 0.07299 mM for N-(4-ethylphenyl)-N'-(3-methoxyphenyl)thiourea (30°C, pH 6.8) [Bano 2018]
KM in Sporosarcina pasteurii: 17.3 mM for Urea (pH 8.0, temperature not specified in the publication) [Krajewska 2009]; 17.6 mM for Urea (partially purified enzyme, pH 7.0, 37°C) [Berlicki 2012]; steady-state kinetics analysis [Lodhi 2014]
Specific activity in Sporosarcina pasteurii: 996.5 µmol/min/mg [Christians 1986]; 2500 µmol/min/mg (pH 8.0, temperature not specified in the publication) [Krajewska 2009]
Function in Sporosarcina pasteurii: metabolism (the enzyme catalyses the rapid hydrolysis of urea during the last step of the organic nitrogen mineralization) [Benini 2013]; physiological function (the enzyme that catalyses the hydrolysis of urea, is a virulence factor for a large number of ureolytic bacterial human pathogens) [Benini 2013]; physiological function (the enzyme is a virulence factor for ureolytic bacterial human pathogens, but it is also necessary to convert urea, the most worldwide used fertilizer, into forms of nitrogen that can be taken up by crop plants) [Benini 2014]; physiological function (urease is a virulence factor in several human pathogens, while causing severe environmental and agronomic problems) [Mazzei 2016]
Subunits in Sporosarcina pasteurii: tetramer (4 * 65500, SDS-PAGE) [Christians 1986]; trimer (1 * 61000 + 1 * 11000 + 1 * 14000 composed of three distinct subunits (one large (61 kDa) and two small (11 kDa and 14 kDa)), commonly forming (alpha beta gamma)3 trimers) [Krajewska 2009]
Molecular weight in Sporosarcina pasteurii: 65500 Da (4 * 65500, SDS-PAGE) [Christians 1986]; 230000 Da (gel filtration) [Christians 1986]; 11000 Da (1 * 61000 + 1 * 11000 + 1 * 14000 composed of three distinct subunits (one large (61 kDa) and two small (11 kDa and 14 kDa)), commonly forming (alpha beta gamma)3 trimers) [Krajewska 2009]; 11100 Da (gamma subunit, method not specified) [Krajewska 2009]; 14000 Da (beta subunit, method not specified) [Krajewska 2009]; 61000 Da (1 * 61000 + 1 * 11000 + 1 * 14000 composed of three distinct subunits (one large (61 kDa) and two small (11 kDa and 14 kDa)), commonly forming (alpha beta gamma)3 trimers) [Krajewska 2009]; 61400 Da (alpha subunit, method not specified) [Krajewska 2009]
pH optimum in Sporosarcina pasteurii: 8 [Krajewska 2009]; 8.2 (assay at) [Khan 2010a]; 6.8 (assay at) [Lodhi 2014]; 6.5 (assay at) [Benini 2013]
Temperature optimum in Sporosarcina pasteurii: 30 °C (assay at) [Khan 2010a, Lodhi 2014, Khan 2014a]
Crystal structure in Sporosarcina pasteurii: crystal structure determined at 2.0 A [Krajewska 2009]; free enzyme and enzyme in complex with inhibitor citrate, hanging drop vapour diffusion method, mixing of 0.001 ml of 11 mg/mL urease in 20 mM sodium N-(2-hydroxyethyl)piperazine-N'-ethanesulphonic acid sodium salt solution, pH 7.5, containing 50 mM Na2SO3, with 0.001 ml of the precipitant solution, equilibration by 1 ml of the precipitant solution, 20°C, the cryoprotectant solution contains 20% ethylene glycol, 2.4 M ammonium sulphate, 100 mM sodium citrate and 50 mM Na2SO3, X-ray diffraction structure determination and analysis at 1.5 A resolution [Benini 2013]; free enzyme and enzyme in complex with inhibitor fluoride, analysis of the different crystal structures [Benini 2014]; hanging-drop method at 20°C [Mazzei 2016]; hanging-drop method at 20°C, the crystal structure of the enzyme-catechol complex, determined at 1.50 A resolution, reveals the structural details of the enzyme inhibition [Mazzei 2017]
Purification in Sporosarcina pasteurii: anion-exchange chromatography, hydrophobic interaction chromatography, affinity chromatography (Cellufine Sulphate) [Berlicki 2012]; native enzyme by gel filtration and anion exchange chromatography [Benini 2013]
Names used in Sporosarcina pasteurii: BPU [Amtul 2004]; Urea amidohydrolase [Vassiliou 2008]; urease [Vassiliou 2008, Krajewska 2009, Khan 2010a, Berlicki 2012]

Protein in Helicobacter pylori: studied in [Houimel 1999, Perez-Perez 1994, Turbett 1992, Segal 1992, Evans 1991, Agha 2005, Xiao 2007, Schwartz 2006, Wassermann 2010, Gang 2009, Krajewska 2009, Zambelli 2009, Xiao 2010, Sokmen 2014, Heyl 2013, Ndemangou 2013, Sheng 2015, Qu 2015, Pan 2016]; enzyme is induced by acid. Supplementation of medium by nickel leads to tenfold increase in enzyme activity, independent of de novo protein synthesis [Belzer 2005]; Q84F75 (recombinantly expressed in Escherichia coli) [Becker-Ritt 2007]; ATCC 43504 [Li 2009]; ATCC 41653 [Hassani 2009]; ureA (P14916) [Alomari 2019, Arora 2018]
Natural substrates and products in Helicobacter pylori: urea + H2O -> ? (important virulence factor) [Houimel 1999]; urea + H2O -> ? (urease is an important antigen and appears critical for colonization and virulence) [Perez-Perez 1994]; urea + H2O -> ? (urease protects Helicobacter pylori against the acidic environment of the stomach, the enzyme acts as cytotoxin, with human gastric cells especially susceptible to its activity and disrups cell tight junctions in such a manner that the cells remain viable but an ionic flow between the cells occurs) [Segal 1992]; urea + H2O -> ? (virulence factor since the ammonium ion produced from urea may by responsible for tissue injury and/or survival of the organism in the gastric environment) [Evans 1991]; urea + H2O -> CO2 + NH3 (role for urease and urease-derived ammonia in megasome formation and survival of Helicobacter pylori in murine peritoneal macrophages and J774 cells) [Schwartz 2006]; the urease impairs growth of selected phytopathogenic fungi at sub-micromolar concentrations. This antifungal property of ureases is not affected by treatment of the proteins with an irreversible inhibitor of the ureolytic activity [Becker-Ritt 2007]; urea + H2O -> CO2 + 2 NH3 [Sokmen 2014, Heyl 2013, Ndemangou 2013, Pan 2016]
Substrates and products in Helicobacter pylori: urea + H2O -> CO2 + NH3 [Houimel 1999, Perez-Perez 1994, Turbett 1992, Segal 1992, Evans 1991, Xiao 2007, Gang 2009, Krajewska 2009]; urea + H2O -> CO2 + 2 NH3 [Xiao 2010, Sheng 2015, Alomari 2019]
Metals and ions in Helicobacter pylori: Nickel (contains 200 ng nickel per mg of protein) [Evans 1991]; Nickel (nickel metalloenzyme) [Evans 1991]; Ni2+ (required for activity) [Zambelli 2009]; Ni2+ (the catalytic activity of urease is mediated by nickel ions) [Heyl 2013]
Activators (+) in Helicobacter pylori: Ni2+ (supplementation of growth medium by nickel leads to tenfold increase in enzyme activity) [Belzer 2005]; glycerol (optimum concentration: 15%) [Gang 2009]; n-octylglucoside (optimum concentration: 0.1%) [Gang 2009]; PEG (optimum concentration: 0.5%) [Gang 2009]; SDS (optimum concentration: 0.02%) [Gang 2009]; Triton X-100 (optimum concentration: 0.05%) [Gang 2009]
Inhibitors (-) in Helicobacter pylori: peptides (TFLPQPRCSALLRYLSEDGVIVPS and YDFYWW, no inhibition of the enzyme from Bacillus pasteurii and Canavalia ensiformis) [Houimel 1999]; Co2+ [Perez-Perez 1994]; Cu2+ [Perez-Perez 1994]; Fe2+ [Perez-Perez 1994]; Fe3+ [Perez-Perez 1994]; Mn2+ [Perez-Perez 1994]; Ni2+ [Perez-Perez 1994]; Zn2+ [Perez-Perez 1994]; 1-(2,4-dihydroxyphenyl)-2-(4-hydroxyphenyl)ethanone (0.4 mg/ml, 16% inhibition) [Xiao 2007]; 1-(3,4-dihydroxyphenyl)-2-(4-hydroxyphenyl)ethanone (0.4 mg/ml, 39% inhibition) [Xiao 2007]; 2,3,4,4'-tetrahydroxydeoxybenzoin (0.4 mg/ml, 51% inhibition) [Xiao 2007]; 2,3,4-trihydroxy-4'-methoxydeoxybenzoin (0.4 mg/ml, 44% inhibition) [Xiao 2007]; 2,4,4',6-tetrahydroxy-3-methoxyphenyldeoxybenzoin (0.4 mg/ml, 17% inhibition) [Xiao 2007]; 2,4-dihydroxy-4'-methoxydeoxybenzoin (0.4 mg/ml, 14% inhibition) [Xiao 2007]; 2,4-dihydroxyacetophenone (0.4 mg/ml, 14% inhibition) [Xiao 2007]; 3,4-Dihydroxyacetophenone (0.4 mg/ml, 41% inhibition) [Xiao 2007]; 4-(p-hydroxyphenethyl)pyrogallol (0.4 mg/ml, 94.5% inhibition) [Xiao 2007]; 6-(1-hydroxy-2-(4-methoxyphenyl)ethyl)-2,3-dimethoxyphenol (0.4 mg/ml, 42% inhibition) [Xiao 2007]; 7,8,4'-trihydroxyisoflavone (0.4 mg/ml, 81.7% inhibition) [Xiao 2007]; gallacetophenone (0.4 mg/ml, 38% inhibition) [Xiao 2007]; psi-tectorigenin (0.4 mg/ml, 36% inhibition) [Xiao 2007]; 1-(2,4-dihydroxyphenyl)-2-(4-fluorophenyl)ethanone oxime [Li 2009]; 1-(2,4-dihydroxyphenyl)-2-(4-methoxyphenyl)ethanone oxime [Li 2009]; 1-(2-hydroxy-4,6-dimethoxyphenyl)-2-(4-methoxyphenyl)ethanone oxime [Li 2009]; 1-(3,4-dihydroxyphenyl)-2-(4-hydroxyphenyl)ethanone oxime [Li 2009]; 2-(1-amino-2-(4-hydroxyphenyl)ethyl)-4-methoxybenzene-1,3,5-triol [Li 2009]; 2-(1-amino-2-(4-hydroxyphenyl)ethyl)benzene-1,3,5-triol [Li 2009]; 2-(4-fluorophenyl)-1-(2,3,4-trihydroxyphenyl)ethanone oxime [Li 2009]; 2-(4-hydroxyphenyl)-1-(2,3,4-trihydroxyphenyl)ethanone oxime [Li 2009]; 2-(4-hydroxyphenyl)-1-(2,4,6-trihydroxy-3-methoxyphenyl)ethanone oxime [Li 2009]; 2-(4-hydroxyphenyl)-1-(2,4,6-trihydroxyphenyl)ethanone oxime [Li 2009]; 2-(4-methoxyphenyl)-1-(2,3,4-trimethoxyphenyl)ethanamine [Li 2009]; 4-(1-amino-2-(4-fluorophenyl)ethyl)benzene-1,2,3-triol [Li 2009]; 4-(1-amino-2-(4-fluorophenyl)ethyl)benzene-1,3-diol [Li 2009]; 4-(1-amino-2-(4-hydroxyphenyl)ethyl)benzene-1,2,3-triol [Li 2009]; 4-(1-amino-2-(4-hydroxyphenyl)ethyl)benzene-1,2-diol [Li 2009]; 4-(1-amino-2-(4-methoxyphenyl)ethyl)benzene-1,3-diol [Li 2009]; Acetohydroxamic acid [Li 2009]
Inhibitors (-) in Helicobacter pylori: 2-mercaptoethanol [Gang 2009]; mercaptoethylamine (inactivates enzyme irreversibly) [Gang 2009]; 2-[2-(3,4-dimethoxyphenyl)ethyl]phenol [Xiao 2010]; 4-butylbenzene-1,2,3-triol [Xiao 2010]; 4-butylbenzene-1,2-diol [Xiao 2010]; 4-decylbenzene-1,2,3-triol [Xiao 2010]; 4-dodecylbenzene-1,2,3-triol [Xiao 2010]; 4-ethylbenzene-1,2,3-triol [Xiao 2010]; 4-ethylbenzene-1,2-diol [Xiao 2010]; 4-hexylbenzene-1,2,3-triol [Xiao 2010]; 4-hexylbenzene-1,2-diol [Xiao 2010]; 4-octylbenzene-1,2,3-triol [Xiao 2010]; 4-octylbenzene-1,2-diol [Xiao 2010]; 4-tetradecylbenzene-1,2,3-triol [Xiao 2010]; 4-[2-(3,4-diethoxyphenyl)ethyl]benzene-1,2,3-triol [Xiao 2010]; 4-[2-(3,4-dimethoxyphenyl)ethyl]benzene-1,2,3-triol [Xiao 2010]; 4-[2-(3,4-dimethoxyphenyl)ethyl]benzene-1,2-diol [Xiao 2010]; 4-[2-(3,4-dimethoxyphenyl)ethyl]phenol [Xiao 2010]; 4-[2-(3-bromophenyl)ethyl]benzene-1,2,3-triol [Xiao 2010]; 4-[2-(3-bromophenyl)ethyl]benzene-1,2-diol [Xiao 2010]; 4-[2-(3-chlorophenyl)ethyl]-1,2-dimethoxybenzene [Xiao 2010]; 4-[2-(3-chlorophenyl)ethyl]benzene-1,2,3-triol [Xiao 2010]; 4-[2-(3-chlorophenyl)ethyl]benzene-1,2-diol [Xiao 2010]; 4-[2-(4-bromophenyl)ethyl]benzene-1,2,3-triol [Xiao 2010]; 4-[2-(4-chlorophenyl)ethyl]-1,2-dimethoxybenzene [Xiao 2010]; 4-[2-(4-chlorophenyl)ethyl]benzene-1,2,3-triol [Xiao 2010]; 4-[2-(4-chlorophenyl)ethyl]benzene-1,2-diol [Xiao 2010]; 4-[2-(4-fluorophenyl)ethyl]benzene-1,2,3-triol [Xiao 2010]; 4-[2-(4-fluorophenyl)ethyl]benzene-1,2-diol [Xiao 2010]; 4-[2-(4-hydroxyphenyl)ethyl]benzene-1,2,3-triol [Xiao 2010]; 4-[2-(4-hydroxyphenyl)ethyl]benzene-1,2-diol [Xiao 2010]; N-hydroxyacetamide [Xiao 2010]; 12-hydroxytetradecanoic acid (48.47% inhibition at 100 ng/ml) [Sokmen 2014]; 3-hydroxytetradecanoic acid (49.20% inhibition at 100 ng/ml) [Sokmen 2014]; 6-hydroxytetradecanoic acid (59.01% inhibition at 100 ng/ml) [Sokmen 2014]; 7-hydroxytetradecanoic acid (53.43% inhibition at 100 ng/ml) [Sokmen 2014]; 9-hydroxytetradecanoic acid (52.97% inhibition at 100 ng/ml) [Sokmen 2014]; evaluation of 3-,6-,7-,9-,12-monohydroxy tetradecanoic acids as enzyme inhibitors in agriculture, overview [Sokmen 2014]; Hpn protein (synthesis and purifcation of the 7 kDa protein, the synthetic nickel-binding histidine-rich protein designated Hpn is capable of abrogating urease activity of live Heicobacter pylori in liquid cultures due to inhibition of nickel uptake into cells) [Heyl 2013]; 2',4',5',7-tetramethoxyisoflavone [Ndemangou 2013]; 4'-O-methylalpinumisoflavone [Ndemangou 2013]
Inhibitors (-) in Helicobacter pylori: 4'-O-methylderrone [Ndemangou 2013]; 6a,12a-dehydroxydegueline [Ndemangou 2013]; 7-hydroxy-3-(4-hydroxyphenyl)-4H-1-benzopyran-4-one [Ndemangou 2013]; 7-O-methylcuneantin [Ndemangou 2013]; alpinumisoflavone [Ndemangou 2013]; atalantoflavone [Ndemangou 2013]; Calopogonium isoflavone A [Ndemangou 2013]; enzyme inhibition by flavonoids from tropicaal herb Calopogonium mucunoides,overview. No or poor inhibition by cabreuvin and 7-O-methylpseudobaptigenin [Ndemangou 2013]; Thiourea [Ndemangou 2013]; N'-(2-bromobenzylidene)-2-(4-nitrophenoxy)acetohydrazide [Sheng 2015]; N'-(4-nitrobenzylidene)-2-(4-nitrophenoxy)acetohydrazide [Sheng 2015]; 3-[(4-[[5-(2-bromophenyl)-1,3,4-thiadiazol-2-yl]amino]phenyl)(4-hydroxy-2-oxo-3,4-dihydro-2H-1-benzopyran-3-yl)methyl]-4-hydroxy-2H-1-benzopyran-2-one [Alomari 2019]; 3-[(4-[[5-(2-chlorophenyl)-1,3,4-thiadiazol-2-yl]amino]phenyl)(4-hydroxy-2-oxo-3,4-dihydro-2H-1-benzopyran-3-yl)methyl]-4-hydroxy-2H-1-benzopyran-2-one [Alomari 2019]; 3-[(4-[[5-(2-fluorophenyl)-1,3,4-thiadiazol-2-yl]amino]phenyl)(4-hydroxy-2-oxo-3,4-dihydro-2H-1-benzopyran-3-yl)methyl]-4-hydroxy-2H-1-benzopyran-2-one [Alomari 2019]; 3-[(4-[[5-(3-bromophenyl)-1,3,4-thiadiazol-2-yl]amino]phenyl)(4-hydroxy-2-oxo-3,4-dihydro-2H-1-benzopyran-3-yl)methyl]-4-hydroxy-2H-1-benzopyran-2-one [Alomari 2019]; 3-[(4-[[5-(3-chlorophenyl)-1,3,4-thiadiazol-2-yl]amino]phenyl)(4-hydroxy-2-oxo-3,4-dihydro-2H-1-benzopyran-3-yl)methyl]-4-hydroxy-2H-1-benzopyran-2-one [Alomari 2019]; 3-[(4-[[5-(3-fluorophenyl)-1,3,4-thiadiazol-2-yl]amino]phenyl)(4-hydroxy-2-oxo-3,4-dihydro-2H-1-benzopyran-3-yl)methyl]-4-hydroxy-2H-1-benzopyran-2-one [Alomari 2019]; 3-[(4-[[5-(4-bromophenyl)-1,3,4-thiadiazol-2-yl]amino]phenyl)(4-hydroxy-2-oxo-3,4-dihydro-2H-1-benzopyran-3-yl)methyl]-4-hydroxy-2H-1-benzopyran-2-one [Alomari 2019]; 3-[(4-[[5-(4-chlorophenyl)-1,3,4-thiadiazol-2-yl]amino]phenyl)(4-hydroxy-2-oxo-3,4-dihydro-2H-1-benzopyran-3-yl)methyl]-4-hydroxy-2H-1-benzopyran-2-one [Alomari 2019]; 3-[(4-[[5-(4-fluorophenyl)-1,3,4-thiadiazol-2-yl]amino]phenyl)(4-hydroxy-2-oxo-3,4-dihydro-2H-1-benzopyran-3-yl)methyl]-4-hydroxy-2H-1-benzopyran-2-one [Alomari 2019]; 4-hydroxy-3-[(4-hydroxy-2-oxo-3,4-dihydro-2H-1-benzopyran-3-yl)(4-[[5-(2-methoxyphenyl)-1,3,4-thiadiazol-2-yl]amino]phenyl)methyl]-2H-1-benzopyran-2-one [Alomari 2019]; 4-hydroxy-3-[(4-hydroxy-2-oxo-3,4-dihydro-2H-1-benzopyran-3-yl)(4-[[5-(2-methylphenyl)-1,3,4-thiadiazol-2-yl]amino]phenyl)methyl]-2H-1-benzopyran-2-one [Alomari 2019]

References:
[Christians 1986] Christians, S.; Kaltwasser, H. Nickel-content of urease from Bacillus pasteurii (1986), Arch. Microbiol., 145, 51-55.
[Houimel 1999] Houimel, M.; Mach, J.P.; Corthesy-Theulaz, I.; Fisch, I. New inhibitors of Helicobacter pylori urease holoenzyme selected from phage-displayed peptide libraries (1999), Eur. J. Biochem., 262, 774-780.
[Perez-Perez 1994] Perez-Perez, G.I.; Gower, C.B.; Blaser, M.J. Effects of cations on Helicobacter pylori urease activity, release, and stability (1994), Infect. Immun., 62, 299-302.
[Turbett 1992] Turbett, G.R.; Hoj, P.B.; Horne, R.; Mee, B.J. Purification and characterization of the urease enzymes of Helicobacter species from humans and animals (1992), Infect. Immun., 60, 5259-5266.
[Segal 1992] Segal, E.D.; Shon, J.; Tompkins, L.S. Characterization of Helicobacter pylori urease mutants (1992), Infect. Immun., 60, 1883-1889.
[Evans 1991] Evans, D.J.; Evans, D.G.; Kirkpatrick, S.S.; Graham, D.Y. Characterization of the Helicobacter pylori urease and purification of its subunits (1991), Microb. Pathog., 10, 15-26.
[Amtul 2004] Amtul, Z.; Rasheed, M.; Choudhary, M.I.; Rosanna, S.; Khan, K.M.; Atta Ur, R. Kinetics of novel competitive inhibitors of urease enzymes by a focused library of oxadiazoles/thiadiazoles and triazoles (2004), Biochem. Biophys. Res. Commun., 319, 1053-1063.
[Agha 2005] Agha, A.; Opekun, A.R.; Abudayyeh, S.; Graham, D.Y. Effect of different organic acids (citric, malic and ascorbic) on intragastric urease activity (2005), Aliment. Pharmacol. Ther., 21, 1145-1148.
[Belzer 2005] Belzer, C.; Stoof, J.; Beckwith, C.S.; Kuipers, E.J.; Kusters, J.G.; van Vliet, A.H. Differential regulation of urease activity in Helicobacter hepaticus and Helicobacter pylori (2005), Microbiology, 151, 3989-3995.
[Xiao 2007] Xiao, Z.P.; Shi, D.H.; Li, H.Q.; Zhang, L.N.; Xu, C.; Zhu, H.L. Polyphenols based on isoflavones as inhibitors of Helicobacter pylori urease (2007), Bioorg. Med. Chem., 15, 3703-3710.
[Ayaz 2006] Ayaz, M.; Lodhi, M.A.; Riaz, M.; Ul-haq, A.; Malik, A.; Choudhary, M.I. Novel urease inhibitors from Daphne oleoids (2006), J. Enzyme Inhib. Med. Chem., 21, 527-529.
[Schwartz 2006] Schwartz, J.T.; Allen, L.A. Role of urease in megasome formation and Helicobacter pylori survival in macrophages (2006), J. Leukoc. Biol., 79, 1214-1225.
[Becker-Ritt 2007] Becker-Ritt, A.B.; Martinelli, A.H.; Mitidieri, S.; Feder, V.; Wassermann, G.E.; Santi, L.; Vainstein, M.H.; Oliveira, J.T.; Fiuza, L.M.; Pasquali, G.; Carlini, C.R. Antifungal activity of plant and bacterial ureases (2007), Toxicon, 50, 971-983.
[Li 2009] Li, H.Q.; Xiao, Z.P.; Yin-Luo, Z.P.; Yan, T.; Lv, P.C.; Zhu, H.L. Amines and oximes derived from deoxybenzoins as Helicobacter pylori urease inhibitors (2009), Eur. J. Med. Chem., 44, 2246-2251.
[Hassani 2009] Hassani, A.R.; Ordouzadeh, N.; Ghaemi, A.; Amirmozafari, N.; Hamdi, K.; Nazari, R. In vitro inhibition of Helicobacter pylori urease with non and semi fermented Camellia sinensis (2009), Indian J. Med. Microbiol., 27, 30-34.
[Vassiliou 2008] Vassiliou, S.; Grabowiecka, A.; Kosikowska, P.; Yiotakis, A.; Kafarski, P.; Berlicki, L. Design, synthesis, and evaluation of novel organophosphorus inhibitors of bacterial ureases (2008), J. Med. Chem., 51, 5736-5744.
[Wassermann 2010] Wassermann, G.E.; Olivera-Severo, D.; Uberti, A.F.; Carlini, C.R. Helicobacter pylori urease activates blood platelets through a lipoxygenase-mediated pathway (2010), J. Cell. Mol. Med., 14, 2025-2034.
[Gang 2009] Gang, J.G.; Yun, S.K.; Hwang, S.Y. Helicobacter pylori urease may exist in two forms: evidence from the kinetic studies (2009), J. Microbiol. Biotechnol., 19, 1565-1568.
[Krajewska 2009] Krajewska, B. Ureases I. Functional, catalytic and kinetic properties: A review (2009), J. Mol. Catal. B, 59, 9-21.
[Khan 2010a] Khan, K.M.; Wadood, A.; Ali, M.; Zia-Ullah, M.; Ul-Haq, Z.; Lodhi, M.A.; Khan, M.; Perveen, S.; Choudhary, M.I. Identification of potent urease inhibitors via ligand- and structure-based virtual screening and in vitro assays (2010), J. Mol. Graph. Model., 28, 792-798.
[Zambelli 2009] Zambelli, B.; Turano, P.; Musiani, F.; Neyroz, P.; Ciurli, S. Zn2+-linked dimerization of UreG from Helicobacter pylori, a chaperone involved in nickel trafficking and urease activation (2009), Proteins, 74, 222-239.
[Berlicki 2012] Berlicki, L.; Bochno, M.; Grabowiecka, A.; Bialas, A.; Kosikowska, P.; Kafarski, P. N-Substituted aminomethanephosphonic and aminomethane-P-methylphosphinic acids as inhibitors of ureases (2012), Amino Acids, 42, 1937-1945.
[Xiao 2010] Xiao, Z.P.; Ma, T.W.; Fu, W.C.; Peng, X.C.; Zhang, A.H.; Zhu, H.L. The synthesis, structure and activity evaluation of pyrogallol and catechol derivatives as Helicobacter pylori urease inhibitors (2010), Eur. J. Med. Chem., 45, 5064-5070.
[Sokmen 2014] Sokmen, B.B.; Hasdemir, B.; Yusufoglu, A.; Yanardag, R. Some monohydroxy tetradecanoic acid isomers as novel urease and elastase inhibitors and as new antioxidants (2014), Appl. Biochem. Biotechnol., 172, 1358-1364.
[Lodhi 2014] Lodhi, M.A.; Shams, S.; Choudhary, M.I.; Lodhi, A.; Ul-Haq, Z.; Jalil, S.; Nawaz, S.A.; Khan, K.M.; Iqbal, S.; Rahman, A.U. Structural basis of binding and rationale for the potent urease inhibitory activity of biscoumarins (2014), BioMed Res. Int., 2014, 935039.
[Khan 2014a] Khan, K.; Rahim, F.; Khan, A.; Shabeer, M.; Hussain, S.; Rehman, W.; Taha, M.; Khan, M.; Perveen, S.; Choudhary, M. Synthesis and structure-activity relationship of thiobarbituric acid derivatives as potent inhibitors of urease (2014), Bioorg. Med. Chem., 22, 4119-4123.
[Heyl 2013] Heyl, K.A.; Fischer, A.; Goebel, U.B.; Henklein, P.; Heimesaat, M.M.; Bereswill, S. Inhibition of Helicobacter pylori urease activity in vivo by the synthetic nickel binding protein Hpn (2013), Eur. J. Microbiol. Immunol. (Bp.), 3, 77-80.
[Benini 2013] Benini, S.; Kosikowska, P.; Cianci, M.; Mazzei, L.; Vara, A.; Berlicki, L.; Ciurli, S. The crystal structure of Sporosarcina pasteurii urease in a complex with citrate provides new hints for inhibitor design (2013), J. Biol. Inorg. Chem., 18, 391-399.
[Benini 2014] Benini, S.; Cianci, M.; Mazzei, L.; Ciurli, S. Fluoride inhibition of Sporosarcina pasteurii urease: structure and thermodynamics (2014), J. Biol. Inorg. Chem., 19, 1243-1261.
[Ndemangou 2013] Ndemangou, B.; Sielinou, V.T.; Vardamides, J.C.; Ali, M.S.; Lateef, M.; Iqbal, L.; Afza, N.; Nkengfack, A.E. Urease inhibitory isoflavonoids from different parts of Calopogonium mucunoides (Fabaceae) (2013), J. Enzyme Inhib. Med. Chem., 28, 1156-1161.
[Sheng 2015] Sheng, G.H.; Chen, X.F.; Li, J.; Chen, J.; Xu, Y.; Han, Y.W.; Yang, T.; You, Z.; Zhu, H.L. Synthesis, crystal structures and urease inhibition of N-(2-bromobenzylidene)-2-(4-nitrophenoxy) acetohydrazide and N-(4-nitrobenzylidene)-2-(4-nitrophenoxy)acetohydrazide (2015), Acta Chim. Slov., 62, 940-946 .
[Bano 2018] Bano, B.; Kanwal, B.; Khan, K.M.; Lodhi, A.; Salar, U.; Begum, F.; Ali, M.; Taha, M.; Perveen, S. Synthesis, in vitro urease inhibitory activity, and molecular docking studies of thiourea and urea derivatives (2018), Bioorg. Chem., 80, 129-144 .
[Alomari 2019] Alomari, M.; Taha, M.; Imran, S.; Jamil, W.; Selvaraj, M.; Uddin, N.; Rahim, F. Design, synthesis, in vitro evaluation, molecular docking and ADME properties studies of hybrid bis-coumarin with thiadiazole as a new inhibitor of urease (2019), Bioorg. Chem., 92, 103235 .
[Qu 2015] Qu, D.; Niu, F.; Zhao, X.; Yan, K.X.; Ye, Y.T.; Wang, J.; Zhang, M.; You, Z. Synthesis, crystal structures, and urease inhibition of an acetohydroxamate-coordinated oxovanadium(V) complex derived from N-(3-bromo-2-hydroxybenzylidene)-4-methoxybenzohydrazide (2015), Bioorg. Med. Chem., 23, 1944-1949 .
[Mazzei 2016] Mazzei, L.; Cianci, M.; Benini, S.; Bertini, L.; Musiani, F.; Ciurli, S. Kinetic and structural studies reveal a unique binding mode of sulfite to the nickel center in urease (2016), J. Inorg. Biochem., 154, 42-49 .
[Pan 2016] Pan, L.; Wang, C.; Yan, K.; Zhao, K.; Sheng, G.; Zhu, H.; Zhao, X.; Qu, D.; Niu, F.; You, Z. Synthesis, structures and Helicobacter pylori urease inhibitory activity of copper(II) complexes with tridentate aroylhydrazone ligands (2016), J. Inorg. Biochem., 159, 22-28 .
[Mazzei 2017] Mazzei, L.; Cianci, M.; Musiani, F.; Lente, G.; Palombo, M.; Ciurli, S. Inactivation of urease by catechol kinetics and structure (2017), J. Inorg. Biochem., 166, 182-189 .
[Arora 2018] Arora, R.; Issar, U.; Kakkar, R. In silico study of the active site of Helicobacter pylori urease and its inhibition by hydroxamic acids (2018), J. Mol. Graph. Model., 83, 64-73 .